iECABU_c1320: tRNA Charging
Organism: Escherichia coli ABU 83972
22 reactions and 23 genes.

1. Alanyl-tRNA synthetase, EC 6.1.1.7
   L-Alanine + ATP + TRNA(Ala) → L-Alanyl-tRNA(Ala) + AMP + Diphosphate  (cytosol)
   Genes: alaS [ECABU_c29670]

2. Asparaginyl-tRNA synthetase, EC 6.1.1.22
   L-Asparagine + ATP + TRNA Asn → AMP + L-Asparaginyl-tRNA(Asn) + Diphosphate  (cytosol)
   Genes: asnS [ECABU_c09690]

3. Aspartyl-tRNA synthetase, EC 6.1.1.12, 6.1.1.23
   L-Aspartate + ATP + TRNA(Asp) → AMP + L-Aspartyl-tRNA(Asp) + Diphosphate  (cytosol)
   Genes: aspS [ECABU_c21280]

4. Arginyl-tRNA synthetase, EC 6.1.1.19
   L-Arginine + ATP + TRNA(Arg) → AMP + L-Arginyl-tRNA(Arg) + Diphosphate  (cytosol)
   Genes: argS [ECABU_c21380]

5. Cysteinyl-tRNA synthetase, EC 6.1.1.16, 6.1.1.15
   ATP + L-Cysteine + TRNA(Cys) → AMP + L-Cysteinyl-tRNA(Cys) + Diphosphate  (cytosol)
   Genes: cysS [ECABU_c06070]

6. Glycyl-tRNA synthetase, EC 6.1.1.14
   ATP + Glycine + TRNA(Gly) → AMP + Glycyl-tRNA(Gly) + Diphosphate  (cytosol)
   Genes: glyS [ECABU_c40010] and glyQ [ECABU_c40020]

7. Glutaminyl-tRNA synthetase, EC 6.1.1.18
   ATP + L-Glutamine + TRNA(Gln) → AMP + L-Glutaminyl-tRNA(Gln) + Diphosphate  (cytosol)
   Genes: glnS [ECABU_c07330]

8. Histidyl-tRNA synthetase, EC 6.1.1.21
   ATP + L-Histidine + TRNA(His) → AMP + L-Histidyl-tRNA(His) + Diphosphate  (cytosol)
   Genes: hisS [ECABU_c28190]

9. Isoleucyl-tRNA synthetase, EC 6.1.1.5
   ATP + L-Isoleucine + TRNA(Ile) → AMP + L-Isoleucyl-tRNA(Ile) + Diphosphate  (cytosol)
   Genes: ileS [ECABU_c00260]

10. Leucyl-tRNA synthetase, EC 6.1.1.4
   ATP + L-Leucine + TRNA(Leu) → AMP + L-Leucyl-tRNA(Leu) + Diphosphate  (cytosol)
   Genes: leuS [ECABU_c06960]

11. Lysyl-tRNA synthetase, EC 6.1.1.6
   ATP + L-Lysine + TRNA(Lys) → AMP + L-Lysine-tRNA (Lys) + Diphosphate  (cytosol)
   Genes: lysS [ECABU_c31710]

12. Methionyl-tRNA synthetase, EC 6.1.1.10
   ATP + L-Methionine + TRNA(Met) → AMP + L-Methionyl-tRNA (Met) + Diphosphate  (cytosol)
   Genes: metG [ECABU_c24440]

13. Methionyl-tRNA formyltransferase, EC 2.1.2.9
   10-Formyltetrahydrofolate + L-Methionyl-tRNA (Met) → N-Formylmethionyl-tRNA + H+ + 5,6,7,8-Tetrahydrofolate  (cytosol)
   Genes: fmt [ECABU_c37050]

14. Phenylalanyl-tRNA synthetase, EC 6.1.1.20
   ATP + L-Phenylalanine + TRNA(Phe) → AMP + L-Phenylalanyl-tRNA(Phe) + Diphosphate  (cytosol)
   Genes: pheT [ECABU_c19680] and pheS [ECABU_c19690]

15. Prolyl-tRNA synthetase, EC 6.1.1.15
   ATP + L-Proline + TRNA(Pro) → AMP + Diphosphate + L-Prolyl-tRNA(Pro)  (cytosol)
   Genes: proS [ECABU_c02100]

16. Seryl-tRNA synthetase, EC 6.1.1.11
   ATP + L-Serine + TRNA(Ser) → AMP + Diphosphate + L-Seryl-tRNA(Ser)  (cytosol)
   Genes: serS [ECABU_c09340]

17. Seryl-tRNA synthetase (selenocystein), EC 6.1.1.11
   ATP + L-Serine + TRNA(SeCys) → AMP + Diphosphate + L-Seryl-tRNA(Sec)  (cytosol)
   Genes: serS [ECABU_c09340]

18. Selenocysteine synthase, EC 2.9.1.1
   Selenophosphate + L-Seryl-tRNA(Sec) → H+ + Phosphate + L-Selenocysteinyl-tRNA(Sec)  (cytosol)
   Genes: selA [ECABU_c40320]

19. Tryptophanyl-tRNA synthetase, EC 6.1.1.2
   ATP + TRNA(Trp) + L-Tryptophan → AMP + Diphosphate + L-Tryptophanyl-tRNA(Trp)  (cytosol)
   Genes: trpS [ECABU_c38020]

20. Tyrosyl-tRNA synthetase, EC 6.1.1.1
   ATP + TRNA(Tyr) + L-Tyrosine → AMP + Diphosphate + L-Tyrosyl-tRNA(Tyr)  (cytosol)
   Genes: tyrS [ECABU_c18900]

21. Valyl-tRNA synthetase, EC 6.1.1.9
   ATP + TRNA(Val) + L-Valine → AMP + Diphosphate + L-Valyl-tRNA(Val)  (cytosol)
   Genes: valS [ECABU_c48230]

22. Threonyl-tRNA synthetase, EC 6.1.1.3
   ATP + L-Threonine + TRNA(Thr) → AMP + Diphosphate + L-Threonyl-tRNA(Thr)  (cytosol)
   Genes: thrS [ECABU_c19740]